D-Malate (cpd00386) in ModelSEED biochemistry

formula C4H4O5, charge -2, mass 132.0; SMILES O=C([O-])C[C@@H](O)C(=O)[O-]; InChIKey BJEPYKJPYRNKOW-UWTATZPHSA-L

Synonyms: (2R)-2-hydroxybutanedioate; (R)-Malate; (R)-malate; D-(+)-malic acid; D-Malic acid; D-malic acid

KEGG C00497; MetaCyc CPD-660; ChEBI 15588; BiGG mal__D

Formed in:
- H+ [outside] + D-Malate [outside] <=> H+ [inside] + D-Malate [inside] (rxn05603)
- 2 H+ [outside] + D-Malate [outside] <=> 2 H+ [inside] + D-Malate [inside] (rxn08863)
- D-Malate [inside] <=> D-Malate [outside] (rxn08864)
- Oxaloacetate + (R)-2-Hydroxyglutarate <=> 2-Oxoglutarate + D-Malate (rxn47593)
Consumed in:
- NAD + D-Malate <=> NADH + CO2 + Pyruvate (rxn00160, EC 1.1.1.83)
- D-Malate <=> H2O + Maleate (rxn01745, EC 4.2.1.31)
- Succinyl-CoA + D-Malate <=> Succinate + (R)-Malyl-CoA (rxn40389)
- Succinyl-CoA + D-Malate <=> Succinate + (2R)-4-malyl-CoA (rxn44317)
- D-Malate + Sulfur-Acceptors <=> Oxaloacetate + 2 H+ + Donor-H2 (rxn56320)